A drug group

Class:
* Antiviral
* DG03174  Anti-SARS-CoV-2 agent
* DG03347  COVID 3CL protease inhibitor
* Metabolizing enzyme substrate
* DG01633  CYP3A/CYP3A4 substrate
* Metabolizing enzyme inhibitor
* DG02852  CYP3A/CYP3A4 inhibitor
* Transporter inhibitor
* DG01622  ABCB1 inhibitor
* DG02862  ABCG2 inhibitor
* DG02865  SLCO1B1 inhibitor
* DG02907  SLCO1B3 inhibitor

Name of this drug group: Ensitrelvir
KEGG drug group DG03269

Members:
* D12619  Ensitrelvir (USAN/INN)
* D12353  Ensitrelvir fumarate (USAN); Ensitrelvir fumaric acid (JAN)  <JP/US>

Comment:
* ATC code: J05AE16
